Reaction: melatonin + Reduced flavoprotein + O2 = Oxidized flavoprotein + 6-hydroxymelatonin + H2O
Not balanced or not checked.
Compounds:
- melatonin (MNXM726720; chebi:16796), C13H16N2O2, charge 0, SMILES COC1=CC2=C(C=C1)NC=C2CCNC(C)=O
- Reduced flavoprotein (MNXM728241; seedM:cpd12238)
- O2 (MNXM735438; chebi:15379), O2, charge 0, SMILES O=O
- Oxidized flavoprotein (MNXM729105; seedM:cpd12264)
- 6-hydroxymelatonin (MNXM730977; chebi:2198), C13H16N2O3, charge 0, SMILES COC1=CC2=C(C=C1O)NC=C2CCNC(C)=O
- H2O (WATER; mnx:WATER), H2O, charge 0, SMILES [H]O[H]

The same reaction in each source database:
- ModelSEED: O2 + Melatonin + Reduced flavoprotein = H2O + 6-Hydroxymelatonin + Oxidized flavoprotein

Names: substrate,reduced-flaboprotein:oxygen oxidoreductase (RH-hydroxylating or -epoxidizing); (RH-hydroxylating or -epoxidizing); R03629; Substrate,reduced-flaboprotein:oxygen oxidoreductase; unspecific monooxygenase
EC numbers: 1.14.14.1 (unspecific monooxygenase)
Source identifiers: ModelSEED rxn06427
MetaNetX MNXR148282
